GMP biosynthesis in Escherichia coli O127:H6 (strain E2348/69 / EPEC)

Class: Purine metabolism

Sub-pathway: GMP from XMP (L-Gln route)
Step 1 of 1: GMP synthase [glutamine-hydrolyzing], gene guaA (E2348C_2782), UniProt B7UGU5, EC 6.3.5.2
  XMP + L-glutamine + ATP + H2O = GMP + L-glutamate + AMP + diphosphate + 2 H(+) [RHEA:11680]
  Evidence for the pathway: by sequence model
